EC 3.4.21.122: transmembrane protease serine 2 (BRENDA) (part 2 of 3)

Lucas, J.M.; Heinlein, C.; Kim, T.; Hernandez, S.A.; Malik, M.S.; True, L.D.; Morrissey, C.; Corey, E.; Montgomery, B.; Mostaghel, E.; Clegg, N.; Coleman, I.; Brown, C.M.; Schneider, E.L.; Craik, C.; Simon, J.A.; Bedalov, A.; Nelson, P.S. The androgen-regulated protease TMPRSS2 activates a proteolytic cascade involving components of the tumor microenvironment and promotes prostate cancer metastasis (2014), Cancer Discov., 4, 1310-1325 .
Organisms: Homo sapiens, Mus musculus
Protein: TMPRSS2 (O15393) [Homo sapiens]; Tmprss2 (Q9JIQ8) [Mus musculus]
Substrates and products: Boc-Gln-Ala-Arg-MCA + H2O -> Boc-Gln-Ala-Arg + 7-amino-4-methylcoumarin [Mus musculus]; at the P1 position, TMPRSS2 strongly prefers substrates with an arginine rather than a lysine. The P1' position may comprise a hydrophobic amino acid (isoleucine or valine) to bind to the large, hydrophobic S1 pocket of TMPRSS2 [Mus musculus]; pro-hepatocyte growth factor + H2O -> ? [Mus musculus]; pro-kallikrein 2 + H2O -> ? [Mus musculus]
Inhibitors (-): bromhexine (treatment significantly reduces the migration and invasion phenotypes promoted by TMPRSS2-activated HGF) [Mus musculus]
Expression: TMPRSS2 expression is regulated by androgens in vivo [Mus musculus]; up-regulated (TMPRSS2 protein expression is regulated by androgens) [Homo sapiens]
Localisation: cytoplasm (in most high-grade cancers, TMPRSS2 is mislocalized, being expressed in the cytoplasm as well as in the cell membrane) [Homo sapiens]; membrane (in most high-grade cancers, TMPRSS2 is mislocalized, being expressed in the cytoplasm as well as in the cell membrane) [Homo sapiens]
Source tissue: breast (low expression level) [Homo sapiens]; colon (low expression level) [Homo sapiens]; epididymis (low expression level) [Homo sapiens]; prostate gland (TMPRSS2 protein is abundantly expressed in the prostate. Protein is specifically localized to the secretory epithelium, with enhanced expression in the plasma membrane orientated towards the ductal lumen) [Homo sapiens]; prostate gland cancer cell (primary prostate cancer and prostate cancer metastases. TMPRSS2 expression is significantly higher in both neoplastic prostate and in the epithelium of prostatic hyperplasia compared to normal epithelium. TMPRSS2 expression is further elevated in higher Gleason grade cancers (patterns 4 and 5) compared to pattern 3) [Homo sapiens]; prostate gland cancer cell (TMPRSS2 protease is highly expressed in metastatic prostate cancers) [Mus musculus]; seminal plasma (TMPRSS2 is a component of the normal seminal fluid proteome) [Homo sapiens]; stomach (low expression level) [Homo sapiens]
Application: medicine (primary prostate cancer and prostate cancer metastases. TMPRSS2 expression is significantly higher in both neoplastic prostate and in the epithelium of prostatic hyperplasia compared to normal epithelium. TMPRSS2 expression is further elevated in higher Gleason grade cancers (patterns 4 and 5) compared to pattern 3. In most high-grade cancers, TMPRSS2 is mislocalized, being expressed in the cytoplasm as well as in the cell membrane) [Homo sapiens]; medicine (TMPRSS2 protease is highly expressed in metastatic prostate cancers and promotes cancer invasion and metastasis) [Mus musculus]

Ko, C.J.; Huang, C.C.; Lin, H.Y.; Juan, C.P.; Lan, S.W.; Shyu, H.Y.; Wu, S.R.; Hsiao, P.W.; Huang, H.P.; Shun, C.T.; Lee, M.S. Androgen-induced TMPRSS2 activates matriptase and promotes extracellular matrix degradation, prostate cancer cell invasion, tumor growth, and metastasis (2015), Cancer Res., 75, 2949-2960 .
Organisms: Homo sapiens
Protein: TMPRSS2 (O15393)
Substrates and products: laminin beta1 + H2O -> ?; MASP matriptase + H2O -> ?; no substrate: laminin gamma1; nidogen-1 + H2O -> ?
Function: physiological function (TMPRSS2 silencing significantly abrogates dihydrotestosteron-induced prostate cancer cell invasion)
Expression: up-regulated (dihydrotestosteron significantly induces the expression of TMPRSS2 protein in prostate cancer cell)
Source tissue: prostate gland cancer cell (higher levels of TMPRSS2 expression correlate with higher levels of matriptase activation in prostate cancer tissues)
Application: medicine (the ability of TMPRSS2 to promote prostate cancer tumor growth and metastasis is associated with increased matriptase activation and enhanced degradation of extracellular matrix nidogen-1 and laminin beta1 in tumor xenografts)

Chen, Z.; Song, X.; Li, Q.; Xie, L.; Guo, T.; Su, T.; Tang, C.; Chang, X.; Liang, B.; Huang, D. Androgen receptor-activated enhancers simultaneously regulate oncogene TMPRSS2 and lncRNA PRCAT38 in prostate cancer (2019), Cells, 8, 864 .
Organisms: Homo sapiens
Protein: TMPRSS2 (O15393)
Function: physiological function (the knockout of androgen receptor-activated enhancers E1 or E2 simultaneously impairs the transcription of long noncoding RNA prostate cancer-associated transcript PRCAT38 and TMPRSS2 and inhibits cell growth and migration. E1 and E2 show chromatin looping with the promoters for PRCAT38 and TMPRSS2. The loop formation and enhancer activity are mediated by AR/FOXA1 binding and the activity of acetyltransferase p300)
Source tissue: LNCaP cell; VCaP cell

Hayashi, H.; Kubo, Y.; Izumida, M.; Takahashi, E.; Kido, H.; Sato, K.; Yamaya, M.; Nishimura, H.; Nakayama, K.; Matsuyama, T. Enterokinase enhances influenza A virus infection by activating trypsinogen in human cell lines (2018), Front. Cell. Infect. Microbiol., 8, 91 .
Organisms: Homo sapiens
Protein: TMPRSS2 (O15393)
Source tissue: A-431 cell (very low expression level); A-549 cell (low expression level); HEK-293T cell (high expression level); HT-1080 cell (low expression level); Huh-7 cell (high expression level); NCI-H292 cell (very low expression level)

Ubuka, T.; Moriya, S.; Soga, T.; Parhar, I. Identification of transmembrane protease serine 2 and forkhead box A1 as the potential bisphenol A responsive genes in the neonatal male rat brain (2018), Front. Endocrinol. (Lausanne), 9, 139 .
Organisms: Rattus norvegicus
Protein: Tmprss2 (Q6P7D7)
Function: physiological function (upregulation of TMPRSS2 and downregulation of Forkhead box A1 Foxa1 in the medial amygdala of neonatal male rats that are subcutaneously administered with bisphenol A)
Expression: up-regulated (upregulation of TMPRSS2 and downregulation of Forkhead box A1 Foxa1 in the medial amygdala of neonatal male rats that are subcutaneously administered with bisphenol A)
Source tissue: amygdala (immunoreactive cells are found in 3 days old but not in 1-month-old male rats); brain (neonatal male rat brain); cerebral cortex (immunoreactive cells are found in 3 days old but not in 1-month-old male rats); hippocampus (immunoreactive cells are found in 3 days old but not in 1-month-old male rats); hypothalamus (immunoreactive cells are found in 3 days old but not in 1-month-old male rats); olfactory bulb (immunoreactive cells are found in 3 days old but not in 1-month-old male rats)
Names used: TMPRSS2

Wang, S.; Zhang, Q.; Xu, D.; Pan, Y.; Lv, Y.; Chen, X.; Zuo, Y.; Yang, L. Characterize the difference between TMPRSS2-ERG and non-TMPRSS2-ERG fusion patients by clinical and biological characteristics in prostate cancer (2018), Gene, 679, 186-194 .
Organisms: Homo sapiens
Source tissue: prostate cancer cell line; prostate gland
Application: medicine (TMPRSS2-ERG gene fusion status with prostate cancer patients is significantly associated with higher Gleason scores, higher major Gleason scores, higher minor Gleason scores, higher percentage of lethal class, more tumor area, and poor prognosis. TMPRSS2-ERG fusion status is significantly associated with an increased relative risk for prostate cancer death)

BRENDA reference 753735
Organisms: Homo sapiens
Protein: TMPRSS2 (O15393)
Source tissue: prostate cancer cell line; prostate gland
Application: medicine (TMPRSS2-ERG is the most common gene fusion in prostate cancer. 74% (117/158) of the prostate adenocarcinomas analyzed were positive for the TMPRSS2-ERG and/or telomerase TERT expression. Significantly higher expression of ERG is detected in TMPRSS2-ERG-positive tumors, whereas more intense expression of SPINK1 is characteristic for the TMPRSS2-ERG negative tumors. The cases negative for both transcripts, TMPRSS2-ERG and TERT, rarely recurr and show significantly longer biochemical recurrence-free period as compared to the TMPRSS2-ERG and/or TERT-positive cases)

Paoloni-Giacobino, A.; Chen, H.; Peitsch, M.C.; Rossier, C.; Antonarakis, S.E. Cloning of the TMPRSS2 gene, which encodes a novel serine protease with transmembrane, LDLRA, and SRCR domains and maps to 21q22.3 (1997), Genomics, 44, 309-320 .
Organisms: Homo sapiens
Protein: TMPRSS2 (O15393)
Substrates and products: TMPRSS2 is predicted to cleave after Lys or Arg residues since it contains Asp435 at the base of the specificity pocket (S1 subsite) that binds to the substrate
Localisation: membrane (type II transmembrane protein)
Source tissue: small intestine (strong expression)
Post-translational modification: glycoprotein (sequence conatins potential N-glycosylation sites N213 and N249); proteolytic modification (the amino-terminal Ile of the protease domain is preceded by Arg in the context of a peptide sequence Arg-Ile-Val-Gly-Gly typical for the proteolytic activator site of serine protease zymogens)
Subunits: predicted protein of 492 amino acids that contains a serine protease domain (aa 255-492) of the S1 family that probably cleaves at Arg or Lys residues, a scavenger receptor cysteine-rich domain (aa 149-242) of group A (6 conserved Cys), a LDL receptor class A domain (aa 113-148) that may form a site for calcium and a predicted transmembrane domain (aa 84-106). The active site residues are His296, Asp345, and Ser441
Crystal structure: modeling of structure
Names used: TMPRSS2

Esumi, M.; Ishibashi, M.; Yamaguchi, H.; Nakajima, S.; Tai, Y.; Kikuta, S.; Sugitani, M.; Takayama, T.; Tahara, M.; Takeda, M.; Wakita, T. Transmembrane serine protease TMPRSS2 activates hepatitis C virus infection (2015), Hepatology, 61, 437-446 .
Organisms: Homo sapiens
Protein: TMPRSS2 (O15393)
Substrates and products: Boc-FSR-7-amido-4-methylcoumarin + H2O -> Boc-FSR + 7-amino-4-methylcoumarin; Boc-QAR-7-amido-4-methylcoumarin + H2O -> Boc-QAR 7-amino-4-methylcoumarin; Boc-QGR-7-amido-4-methylcoumarin + H2O -> Boc-QGR + 7-amino-4-methylcoumarin; Boc-RVRR-7-amido-4-methylcoumarin + H2O -> Boc-RVRR + 7-amino-4-methylcoumarin
Function: physiological function (Huh7-25-CD81 cell clones stably expressing TMPRSS2- wild-type and inactive TMPRSS2-mutant genes show positive and negative enhancement of their susceptibility to cell-culture-derived hepatitis C virus infection, respectively. The cell-surface protease activity of TMPRSS2-wild-type cells is markedly active in the cleavage of peptides QAR and QGR)
Expression: up-regulated (expression is upregulated in livers with high hepatitis C virus loads)
Source tissue: liver
Post-translational modification: proteolytic modification (autocleavage of TMPRSS2 releases a 24-kDa peptide from the C-terminal active domain)
Variants: S441A (inactive)
Cloning: expression in Huh7-25-CD81 cell

Paszti-Gere, E.; Barna, R.F.; Kovago, C.; Szauder, I.; Ujhelyi, G.; Jakab, C.; Meggyesházi, N.; Szekacs, A. Changes in the distribution of type II transmembrane serine protease, TMPRSS2 and in paracellular permeability in IPEC-J2 cells exposed to oxidative stress (2015), Inflammation, 38, 775-783 .
Organisms: Sus scrofa
Function: physiological function (acute oxidative stress leads to redistribution of TMPRSS2 from cell membrane to cytoplasm in IPEC-J2 cells)
Localisation: cytoplasm (peroxide-triggered enhanced paracellular permeability of IPEC-J2 cell layer is accompanied by predominantly cytoplasmic occurrence of TMPRSS2 embedded in cell membrane under physiological conditions); membrane
Source tissue: IPEC-J2 cell
Names used: TMPRSS2

Ferrara, F.; Molesti, E.; Boettcher-Friebertshaeuser, E.; Cattoli, G.; Corti, D.; Scott, S.D.; Temperton, N.J. The human transmembrane protease serine 2 is necessary for the production of group 2 influenza A virus pseudotypes (2012), J. Mol. Genet. Med., 7, 309-314 .
Organisms: Homo sapiens
Protein: TMPRSS2 (O15393)
Application: analysis (use of TMPRSS2 to produce high titre influenza hemagglutixadnin lentiviral pseudotypes from Group 2 influenza viruses. These lentiviral pseudotypes transduce HEK293T/17 cells with high efficiency. The Group 2 influenza pseudotype particles can be used as surrogate antigens in neutralization assays and are efficiently neutralized by corresponding influenza virus reference sera); medicine (TMPRSS2 is necessary for the functional activation, in vitro, of both the hemagglutinin of human seasonal influenza and other Group 2 HA influenza strains)

Vaarala, M.H.; Porvari, K.S.; Kellokumpu, S.; Kyllönen, A.P.; Vihko, P.T. Expression of transmembrane serine protease TMPRSS2 in mouse and human tissues (2001), J. Pathol., 193, 134-140 .
Organisms: Homo sapiens, Mus musculus
Protein: TMPRSS2 (O15393) [Homo sapiens]; Tmprss2 (Q9JIQ8) [Mus musculus]
Source tissue: colon [Homo sapiens]; epithelium (expressed in the epithelia of the gastrointestinal, urogenital, and respiratory tracts) [Mus musculus]; kidney (and prostate, main expression sites) [Mus musculus]; poor expression inmammary gland, pancreas, kidney, liver, small intestine, lung, trachea, fetal kidney, and fetal lung [Homo sapiens]; prostate gland (and kidney, main expression sites. Expression is localized in the luminal epithelial cells) [Mus musculus]; prostate gland (highest expression level, localized in luminal epithelial cells) [Homo sapiens]; salivary gland [Homo sapiens]; stomach [Homo sapiens]

Boettcher, E.; Matrosovich, T.; Beyerle, M.; Klenk, H.D.; Garten, W.; Matrosovich, M. Proteolytic activation of influenza viruses by serine proteases TMPRSS2 and HAT from human airway epithelium (2006), J. Virol., 80, 9896-9898 .
Organisms: Homo sapiens
Protein: TMPRSS2 (O15393)
Substrates and products: hemagglutinin precursor HA0 + H2O -> hemagglutinin HA1 + hemagglutinin HA2
Function: physiological function (cotransfection of mammalian cells with plasmids encoding hemagglutinin of influenza viruses and protease TMPRSS2 or HAT results in hemagglutinin cleavage in situ. Transient expression of either protease in MDCK cells enables multicycle replication of influenza viruses in these cells in the absence of exogenous trypsin)
Source tissue: epithelium (airway epithelium)
Application: medicine (cotransfection of mammalian cells with plasmids encoding hemagglutinin of influenza viruses and protease TMPRSS2 or human airway trypsin-like protease HAT results in hemagglutinin cleavage in situ. Transient expression of either protease in MDCK cells enables multicycle replication of influenza viruses in these cells in the absence of exogenous trypsin)

Matsuyama, S.; Nagata, N.; Shirato, K.; Kawase, M.; Takeda, M.; Taguchi, F. Efficient activation of the severe acute respiratory syndrome coronavirus spike protein by the transmembrane protease TMPRSS2 (2010), J. Virol., 84, 12658-12664 .
Organisms: Homo sapiens
Protein: TMPRSS2 (O15393)
Function: physiological function (in Vero cells expressing TMPRSS2, large syncytia are induced by SARS-CoV infection. Lysosome-tropic reagents fail to inhibit, whereas the heptad repeat peptide efficiently inhibits viral entry into cells. Production of virus in TMPRSS2-expressing cells does not result in S-protein cleavage or increased infectivity of the resulting virus. TMPRSS2 needs to be expressed in the opposing (target) cell membrane to activate S protein rather than in the producer cell)
Expression: expression does correlate with SARS-CoV infection in the upper lobe of the lung
Source tissue: lung (expression does correlate with SARS-CoV infection in the upper lobe of the lung)
Cloning: expression in Vero cells
Application: medicine (in Vero cells expressing TMPRSS2, large syncytia are induced by SARS-CoV infection. Lysosome-tropic reagents fail to inhibit, whereas the heptad repeat peptide efficiently inhibits viral entry into cells. Production of virus in TMPRSS2-expressing cells does not result in S-protein cleavage or increased infectivity of the resulting virus. TMPRSS2 needs to be expressed in the opposing (target) cell membrane to activate S protein rather than in the producer cell)
Names used: epitheliasin

Boettcher-Friebertshaeuser, E.; Freuer, C.; Sielaff, F.; Schmidt, S.; Eickmann, M.; Uhlendorff, J.; Steinmetzer, T.; Klenk, H.D.; Garten, W. Cleavage of influenza virus hemagglutinin by airway proteases TMPRSS2 and HAT differs in subcellular localization and susceptibility to protease inhibitors (2010), J. Virol., 84, 5605-5614 .
Organisms: Homo sapiens
Protein: TMPRSS2 (O15393)
Substrates and products: Boc-Leu-GLy-Arg-7-amido-4-methylcoumarin + H2O -> Boc-Leu-Gly-Arg + 7-amino-4-methylcoumarin; hemagglutinin precursor HA0 + H2O -> hemagglutinin HA1 + hemagglutinin HA2
Inhibitors (-): 3-cyclohexyl-N-(phenylmethanesulfonyl)-D-alanyl-N-[(4-carbamimidoylphenyl)methyl]-N6-decanoyl-L-lysinamide (peptide mimetic inhibitor. Cleavage of HA0 and the spread of A/Hamburg/09 in TMPRSS2-expressing cells are strongly inhibited by the decanoylated inhibitor. Only low amounts of progeny virions are detected in supernatants of inhibitor-treated cells at 24 h p.i. due to the suppression of proteolytic activation of HA and thus the suppression of virus propagation)
Function: physiological function (hemagglutinin is cleaved by membrane-bound TMPRSS2 and protease HAT and not by soluble forms released into the supernatant. TMPRSS2 cleaves newly synthesized hemagglutinin within the cell and is not able to support the proteolytic activation of hemagglutinin of incoming virions. Cleavage activation of hemagglutinin and virus spread in TMPRSS2-expressing cells can be suppressed by peptide mimetic protease inhibitors)
Localisation: cell surface; membrane
Subunits: x * 70000, full-length protein, x * 30000, processed form, SDS-PAGE
Cloning: expression in MDCK cell

Bertram, S.; Glowacka, I.; Mueller, M.A.; Lavender, H.; Gnirss, K.; Nehlmeier, I.; Niemeyer, D.; He, Y.; Simmons, G.; Drosten, C.; Soilleux, E.J.; Jahn, O.; Steffen, I.; Poehlmann, S. Cleavage and activation of the severe acute respiratory syndrome coronavirus spike protein by human airway trypsin-like protease (2011), J. Virol., 85, 13363-13372 .
Organisms: Homo sapiens
Protein: TMPRSS2 (O15393)
Substrates and products: SARS coronavirus spike protein + H2O -> ?
Function: physiological function (TMPRSS2 cleaves SARS-spike protein S at multiple sites and activates SARS-S only in trans. TMPRSS2 expression renders SARS-S-driven virus-cell fusion independent of cathepsin activity)

Boettcher-Friebertshaeuser, E.; Stein, D.A.; Klenk, H.D.; Garten, W. Inhibition of influenza virus infection in human airway cell cultures by an antisense peptide-conjugated morpholino oligomer targeting the hemagglutinin-activating protease TMPRSS2 (2011), J. Virol., 85, 1554-1562 .
Organisms: Homo sapiens
Protein: TMPRSS2 (O15393)
Function: physiological function (treatment of cells with a peptide-conjugated phosphorodiamidate morpholino oligomer designed to interfere with TMPRSS2 pre-mRNA splicing results in TMPRSS2 mRNA lacking exon 5 and consequently the expression of a truncated and enzymatically inactive form of TMPRSS2. Altered splicing of TMPRSS2 mRNA by the peptide-conjugated phosphorodiamidate morpholino oligomer prevents hemagglutinin cleavage in different human seasonal and pandemic influenza A viruses and suppresses viral titers by 2 to 3 log10 units)
Source tissue: Calu-3 cell (isoforms TMPRSS2 and TMPRSS4, but not HAT, are expressed in Calu-3 cells)
Variants: TMPRSS2 mutants lacking exon 4 or exon 5 are devoid of enzymatic activity
Names used: TMPRSS2

Glowacka, I.; Bertram, S.; Mueller, M.A.; Allen, P.; Soilleux, E.; Pfefferle, S.; Steffen, I.; Tsegaye, T.S.; He, Y.; Gnirss, K.; Niemeyer, D.; Schneider, H.; Drosten, C.; Poehlmann, S. Evidence that TMPRSS2 activates the severe acute respiratory syndrome coronavirus spike protein for membrane fusion and reduces viral control by the humoral immune response (2011), J. Virol., 85, 4122-4134 .
Organisms: Homo sapiens
Protein: TMPRSS2 (O15393)
Substrates and products: SARS coronavirus spike protein + H2O -> ?
Function: physiological function (SARS spike (S) protein is cleaved into several fragments upon coexpression of TMPRSS2 (cis-cleavage) and upon contact between SARS S-expressing cells and TMPRSS2-positive cells (trans-cleavage). cis-Cleavage results in release of SARS S fragments into the cellular supernatant and in inhibition of antibody-mediated neutralization. trans-Cleavage activates SARS S on effector cells for fusion with target cells and allows efficient SARS S-driven viral entry into targets treated with a lysosomotropic agent or a cathepsin inhibitor. ACE2, the cellular receptor for SARSCoV, and TMPRSS2 are coexpressed by type II pneumocytes)
Localisation: membrane
Source tissue: lung
Application: medicine (SARS spike (S) protein cleavage by TMPRSS2 decreases viral sensitivity to inhibition by neutralizing antibodies, and TMPRSS2-dependent SARS S shedding confers resistance against antibody-mediated neutralization. TMPRSS2 cleaves and activates SARS S in trans. TMPRSS2 on target cells allows efficient SARS S-driven virus-cell fusion in the presence of a lysosomotropic agent and a cathepsin inhibitor)

Shulla, A.; Heald-Sargent, T.; Subramanya, G.; Zhao, J.; Perlman, S.; Gallagher, T. A transmembrane serine protease is linked to the severe acute respiratory syndrome coronavirus receptor and activates virus entry (2011), J. Virol., 85, 873-882 .
Organisms: Homo sapiens
Protein: TMPRSS2 (O15393)
Substrates and products: angiotensin-converting enzyme ACE2 + H2O -> ?; SARS coronavirus spike protein + H2O -> ?
Function: physiological function (angiotensin-converting enzyme ACE2 and TMPRSS2 colocalize on cell surfaces and enhance the cell entry of both SARS S-pseudotyped HIV and authentic SARS-CoV. Enhanced entry correlates with TMPRSS2-mediated proteolysis of both S protein and ACE2)
Source tissue: alveolar epithelium
Variants: S441A (inactive)
Cloning: expression in HEK-293T cell
Names used: transmembrane protease/serine subfamily member 2

Abe, M.; Tahara, M.; Sakai, K.; Yamaguchi, H.; Kanou, K.; Shirato, K.; Kawase, M.; Noda, M.; Kimura, H.; Matsuyama, S.; Fukuhara, H.; Mizuta, K.; Maenaka, K.; Ami, Y.; Esumi, M.; Kato, A.; Takeda, M. TMPRSS2 is an activating protease for respiratory parainfluenza viruses (2013), J. Virol., 87, 11930-11935 .
Organisms: Homo sapiens
Protein: TMPRSS2 (O15393)
Substrates and products: human parainfluenza virus F-protein + H2O -> ?; the membrane fusion proteins of respiratory viruses often possess serine and glutamine residues at the P2 and P3 positions, respectively. These residues are not critical for cleavage by TMPRSS2
Source tissue: Calu-3 cell; Huh-7 cell
Cloning: expression in Vero cell

Shirato, K.; Kawase, M.; Matsuyama, S. Middle East respiratory syndrome coronavirus infection mediated by the transmembrane serine protease TMPRSS2 (2013), J. Virol., 87, 12552-12561 .
Organisms: Homo sapiens
Protein: TMPRSS2 (O15393)
Inhibitors (-): camostat
Function: physiological function (Vero cells constitutively expressing TMPRSS2 show larger syncytia at 18 h after infection with Middle East respiratory syndrome coronavirus MERS-CoV than after infection with other coronaviruses. The susceptibility of Vero-TMPRSS2 cells to MERS-CoV is 100fold higher than that of non-TMPRSS2-expressing parental Vero cells. Simultaneous treatment with inhibitors of cathepsin L and TMPRSS2 completely blocks virus entry into Vero-TMPRSS2 cells. A single camostat treatment suppresses MERS-CoV entry into human bronchial submucosal gland-derived Calu-3 cells by 10fold and virus growth by 270fold)
Cloning: expression in Vero cell
Application: medicine (Vero cells constitutively expressing TMPRSS2 show larger syncytia at 18 h after infection with Middle East respiratory syndrome coronavirus MERS-CoV than after infection with other coronaviruses. The susceptibility of Vero-TMPRSS2 cells to MERS-CoV is 100fold higher than that of non-TMPRSS2-expressing parental Vero cells. Simultaneous treatment with inhibitors of cathepsin L and TMPRSS2 completely blocks virus entry into Vero-TMPRSS2 cells. A single camostat treatment suppresses MERS-CoV entry into human bronchial submucosal gland-derived Calu-3 cells by 10fold and virus growth by 270fold)

Baron, J.; Tarnow, C.; Mayoli-Nuessle, D.; Schilling, E.; Meyer, D.; Hammami, M.; Schwalm, F.; Steinmetzer, T.; Guan, Y.; Garten, W.; Klenk, H.D.; Boettcher-Friebertshaeuser, E. Matriptase, HAT, and TMPRSS2 activate the hemagglutinin of H9N2 influenza A viruses (2013), J. Virol., 87, 1811-1820 .
Organisms: Homo sapiens
Protein: TMPRSS2 (O15393)
Substrates and products: hemagglutinin precursor HA0 + H2O -> hemagglutinin HA1 +

Gierer, S.; Bertram, S.; Kaup, F.; Wrensch, F.; Heurich, A.; Kraemer-Kuehl, A.; Welsch, K.; Winkler, M.; Meyer, B.; Drosten, C.; Dittmer, U.; von Hahn, T.; Simmons, G.; Hofmann, H.; Poehlmann, S. The spike protein of the emerging betacoronavirus EMC uses a novel coronavirus receptor for entry, can be activated by TMPRSS2, and is targeted by neutralizing antibodies (2013), J. Virol., 87, 5502-5511 .
Organisms: Homo sapiens
Protein: TMPRSS2 (O15393)
Substrates and products: coronavirus hCoV-EMC S-protein + H2O -> ?
Cloning: expression in HEK-293T cell
Application: medicine (the spike protein of the human coronavirus EMC does not use known coronavirus receptors for host cell entry. TMPRSS2 activates the spike protein of human coronavirus EMC for cathepsin B/L-independent host cell entry. The serum from a human coronavirus EMC-infected patient contains neutralizing antibodies)

Bertram, S.; Dijkman, R.; Habjan, M.; Heurich, A.; Gierer, S.; Glowacka, I.; Welsch, K.; Winkler, M.; Schneider, H.; Hofmann-Winkler, H.; Thiel, V.; Poehlmann, S. TMPRSS2 activates the human coronavirus 229E for cathepsin-independent host cell entry and is expressed in viral target cells in the respiratory epithelium (2013), J. Virol., 87, 6150-6160 .
Organisms: Homo sapiens
Protein: TMPRSS2 (O15393)
Substrates and products: coronavirus HCoV-229E spike protein + H2O -> ?
Function: physiological function (proteases TMPRSS2 and HAT cleave the HCoV-229E spike protein (229E-S) and augment 229E-S-driven cell-cell fusion. Engineered expression of TMPRSS2 and HAT renders 229E-S-driven virus-cell fusion insensitive to an inhibitor of cathepsin L. Activation by TMPRSS2 rescues 229E-S-dependent cell entry from inhibition by interferon-inducible host cell IFITM proteins. TMPRSS2 is coexpressed with CD13, the HCoV-229E receptor, in human airway epithelial cells, and CD13+ TMPRSS2+ cells are preferentially targeted by HCoV-229E)

Heurich, A.; Hofmann-Winkler, H.; Gierer, S.; Liepold, T.; Jahn, O.; Poehlmann, S. TMPRSS2 and ADAM17 cleave ACE2 differentially and only proteolysis by TMPRSS2 augments entry driven by the severe acute respiratory syndrome coronavirus spike protein (2014), J. Virol., 88, 1293-1307 .
Organisms: Homo sapiens
Protein: TMPRSS2 (O15393)
Substrates and products: angiotensin-converting enzyme 2 + H2O -> ?
Function: physiological function (ACE2 processing by TMPRSS2 or HAT is required for augmentation of SARS-S-driven entry. In contrast, ACE2 cleavage is dispensable for activation of the viral S protein. Expression of TMPRSS2 increases cellular uptake of soluble SARS-S. TMPRSS2 competes with the metalloprotease ADAM17 for ACE2 processing, but only cleavage by TMPRSS2 results in augmented SARS-S-driven entry)
Cloning: expression in HEK-293T and Cos-7 cell

Kuehn, N.; Bergmann, S.; Koesterke, N.; Lambertz, R.L.O.; Keppner, A.; van den Brand, J.M.A.; Poehlmann, S.; Weiss, S.; Hummler, E.; Hatesuer, B.; Schughart, K. The proteolytic activation of (H3N2) influenza A virus hemagglutinin is facilitated by different type II transmembrane serine proteases (2016), J. Virol., 90, 4298-4307 .
Organisms: Mus musculus
Protein: Tmprss2 (Q9JIQ8)
Function: physiological function (after infection of Tmprss2 knockout mice with an H3N2 influenza virus, only a slight increase in survival is observed. Tmprss2-/- Tmprss4-/-x02double-knockout mice show a remarkably reduced virus spread and lung pathology, in addition to reduced body weight loss and mortality)
Source tissue: alveolar cell type I (Tmprss2 and Tmprss4 are coexpressed in alveolar and bronchial regions); alveolar cell type II (Tmprss2 and Tmprss4 are coexpressed in alveolar and bronchial regions); bronchus (Tmprss2 and Tmprss4 are coexpressed in alveolar and bronchial regions)

Shirato, K.; Kanou, K.; Kawase, M.; Matsuyama, S. Clinical isolates of human coronavirus 229E bypass the endosome for cell entry (2016), J. Virol., 91, e01387 .
Organisms: Homo sapiens
Protein: TMPRSS2 (O15393)
Application: medicine (clinical isolates of human coronavirus HCoV-229E are less likely to utilize cathepsin L for host cell entry. rather, they show a preference for TMPRSS2. Amino acid substitutions R642M and N714K in the S protein of HCoV-229E clinical isolates alter their sensitivity to a cathepsin L inhibitor. After 20 passages in HeLa cells, the ability of the isolate to use cathepsin increases, caused by amino acid substitution I577S in the S protein)

Phillips, J.M.; Gallagher, T.; Weiss, S.R. Neurovirulent murine coronavirus JHM.SD uses cellular zinc metalloproteases for virus entry and cell-cell fusion (2017), J. Virol., 91, e01564 .
Organisms: Homo sapiens
Protein: TMPRSS2 (O15393)
Function: physiological function (overexpression of the cell surface protease TMPRSS2 greatly enhances entry of the highly neurovirulent mouse hepatitis virus strain JHM.SD to host cells. TMPRSS2 overexpression decreases mouse hepatitis virus structural protein expression, release of infectious particles, and syncytium formation, and endogenous serine protease activity does not contribute greatly to infection, while inhibition of matrix metalloproteinase and a disintegrin and metalloprotease-family zinc metalloproteases markedly decreases both entry and cell-cell fusion)

Limburg, H.; Harbig, A.; Bestle, D.; Stein, D.A.; Moulton, H.M.; Jaeger, J.; Janga, H.; Hardes, K.; Koepke, J.; Schulte, L.; Koczulla, A.R.; Schmeck, B.; Klenk, H.D.; Boettcher-Friebertshaeuser, E. TMPRSS2 is the major activating protease of influenza A virus in primary human airway cells and influenza B virus in human type II pneumocytes (2019), J. Virol., 93, e00649 .
Organisms: Homo sapiens
Protein: TMPRSS2 (O15393)
Substrates and products: hemagglutinin precursor HA0 + H2O -> ? (hemagglutinin of influenza A virus and of influenza B virus)
Function: physiological function (knockdown of active TMPRSS2 using a phosphorodiamidate morpholino oligomer that interferes with splicing of TMPRSS2 pre-mRNA prevents proteolytic activation and multiplication of influenza virus H7N9 IAV in Calu-3 cells and viruses H1N1pdm, H7N9, and H3N2 IAV in primary human bronchial epithelial cells and primary type II alveolar epithelial cells. Phosphorodiamidate morpholino oligomer treatment also inhibits the activation and spread of influenza B virus in primary type II alveolar epithelial cells but does not affect influenza B virus activation in primary human bronchial epithelial cells and Calu-3 cells)
Source tissue: Calu-3 cell; epithelial cell (primary human bronchial epithelial cell and primary type II alveolar epithelial cell)

Iwata-Yoshikawa, N.; Okamura, T.; Shimizu, Y.; Hasegawa, H.; Takeda, M.; Nagata, N. TMPRSS2 contributes to virus spread and immunopathology in the airways of murine models after coronavirus infection (2019), J. Virol., 93, e01815 .
Organisms: Mus musculus
Protein: Tmprss2 (Q9JIQ8)
Function: physiological function (after experimental infectionusing MERS coronavirus, TMPRSS2-deficient mouse strains show reduced body weight loss and viral kinetics in the lungs. Lack of TMPRSS2 affects the primary sites of infection and virus spread within the airway, accompanied by less severe immunopathology. TMPRSS2-KO mice show weakened inflammatory chemokine and/or cytokine responses to intranasal stimulation with poly(IC), a Toll-like receptor 3 agonist)